Caption: The synthesis pathway of compounds 2–5 from compound 1.
Paper: Synthesis, In Silico and In Vitro Assessment of New Quinazolinones as Anticancer Agents via Potential AKT Inhibition. Ahmed A. Noser, et al. Molecules. 2020 Oct;25(20):4780. PMC7594071, S1
Pathway figure: Synthesis pathway of compounds 2–5 from compound 1
